Enzyme: 5-methyltetrahydrofolate---corrinoid/iron-sulfur protein Co-methyltransferase
EC 2.1.1.258
Class: Transferases > Transferring one-carbon groups > Methyltransferases
Systematic name: 5-methyltetrahydrofolate:corrinoid/iron-sulfur protein methyltransferase
Also called: acsE (gene name)

## Reaction
* a [methyl-Co(III) corrinoid Fe-S protein] + tetrahydrofolate = a [Co(I) corrinoid Fe-S protein] + 5-methyltetrahydrofolate

## Reactions in KEGG
* Tetrahydrofolate + Acetyl-CoA <=> 5-Methyltetrahydrofolate + CoA + CO (R10243)
* 5-Methyltetrahydrofolate + Co(I) corrinoid protein + H+ <=> Methyl-Co(III) corrinoid protein + Tetrahydrofolate (R02289)

## Substrates
* [methyl-Co(III) corrinoid Fe-S protein]; tetrahydrofolate

## Products
* [Co(I) corrinoid Fe-S protein]; 5-methyltetrahydrofolate

## Pathways
* Carbon fixation pathways in prokaryotes (map00720)
* Metabolic pathways (map01100)
* Microbial metabolism in diverse environments (map01120)

## Comment
* Catalyses the transfer of a methyl group from the N5 group of methyltetrahydrofolate to the 5-methoxybenzimidazolylcobamide cofactor of a corrinoid/Fe-S protein. Involved, together with EC 1.2.7.4, anaerobic carbon-monoxide dehydrogenase and EC 2.3.1.169, CO-methylating acetyl-CoA synthase, in the reductive acetyl coenzyme A (Wood-Ljungdahl) pathway of autotrophic carbon fixation in various bacteria and archaea.

## Orthologs
* 5-methyltetrahydrofolate corrinoid/iron sulfur protein methyltransferase (acsE, K15023)

## History
* EC 2.1.1.258 created 2012

## References
* Roberts DL et al. The reductive acetyl coenzyme A pathway: sequence and heterologous expression of active methyltetrahydrofolate:corrinoid/iron-sulfur protein methyltransferase from Clostridium thermoaceticum. J Bacteriol 176:6127-30 (1994) PMID:7928975
* Doukov T et al. Crystal structure of a methyltetrahydrofolate- and corrinoid-dependent methyltransferase. Structure 8:817-30 (2000) PMID:10997901
* Doukov TI et al. Structural and kinetic evidence for an extended hydrogen-bonding network in catalysis of methyl group transfer. Role of an active site asparagine residue in  activation of methyl transfer by methyltransferases. J Biol Chem 282:6609-18 (2007) PMID:17172470
